# Citrate hydro-lyase (cis-aconitate-forming) (Aconitate hydratase 3, mitochondrial, ACO3, UniProt Q94A28)

Organism: Arabidopsis thaliana
EC: 4.2.1.3
Copies in the complex: 2

## Reactions catalysed
Citric acid => Water + cis-Aconitic acid
cis-Aconitic acid + Water => D-threo-Isocitric acid

## Function
Catalyzes the isomerization of citrate to isocitrate via cis-aconitate.